Reaction: acetyl-CoA + a 1-O-alkyl-sn-glycero-3-phosphocholine = 2-Acetyl-1-alkyl-sn-glycero-3-phosphocholine + CoA
Not balanced or not checked.
Compounds:
- acetyl-CoA (MNXM1104266; chebi:57288), C23H34N7O17P3S, charge -4, SMILES CC(=O)SCCNC(=O)CCNC(=O)[C@H](O)C(C)(C)COP(=O)([O-])OP(=O)([O-])OC[C@H]1O[C@@H](N2C=NC3=C2N=CN=C3N)[C@H](O)[C@@H]1OP(=O)([O-])[O-]
- a 1-O-alkyl-sn-glycero-3-phosphocholine (MNXM727572; chebi:30909), C8H19NO6P*, charge 0, SMILES [*]OC[C@@H](O)COP(=O)([O-])OCC[N+](C)(C)C
- 2-Acetyl-1-alkyl-sn-glycero-3-phosphocholine (MNXM1105112; keggC:C04598), C10H22NO7P*, charge 1, SMILES [*]OC[C@H](COP(=O)(O)OCC[N+](C)(C)C)OC(C)=O
- CoA (MNXM727276; chebi:57287), C21H32N7O16P3S, charge -4, SMILES CC(C)(COP(=O)([O-])OP(=O)([O-])OC[C@H]1O[C@@H](N2C=NC3=C2N=CN=C3N)[C@H](O)[C@@H]1OP(=O)([O-])[O-])[C@@H](O)C(=O)NCCC(=O)NCCS

The same reaction in each source database:
- KEGG: Acetyl-CoA + 1-Organyl-2-lyso-sn-glycero-3-phosphocholine <=> CoA + 2-Acetyl-1-alkyl-sn-glycero-3-phosphocholine

Names: acetyl-CoA:1-alkyl-sn-glycero-3-phosphocholine 2-O-acetyltransferase; 1-alkylglycerophosphocholine O-acetyltransferase
EC numbers: 2.3.1.67 (1-alkylglycerophosphocholine O-acetyltransferase)
Source identifiers: KEGG R03437
MetaNetX MNXR192602
